Caption: Pathophysiology of Precapillary Pulmonary Hypertension in MPNsPrecapillary pulmonary hypertension (PH) in myeloproliferative neoplasms (MPNs) is multifactorial. Patients with MPNs are at increased risk for venous thromboembolism and chronic thromboembolic PH. Additionally, contributors may include bone marrow–derived endothelial progenitor cells (EPCs), activation of the JAK (Janus-associated kinase)/STAT (signal transducer and activator of transcription) signaling pathway, increased lysyl oxidase (LOX) expression by megakaryocytes and platelets, and extramedullary hematopoiesis. Additional details regarding the pathophysiology can be found in the corresponding text. SMC = smooth muscle cell
Paper: Beyond Thrombosis: Pulmonary Hypertension and Heart Failure in Patients With Myeloproliferative Neoplasms. Orly Leiva, et al. JACC CardioOncol. 2025 Aug;7(5). PMC12441632, F1
Pathway figure: Pathophysiology of Precapillary Pulmonary Hypertension in MPNsPrecapillary pulmonary hypertension (PH) in myeloproliferative neoplasms (MPNs) is multifactorial
